# T-box(Ile) regulon

Organism: Deinococcus geothermalis DSM 11300
Source: RegPrecise 3
Regulator type: RNA regulatory element
Size: 1 genes in 1 operons
Method: comparative genomics reconstruction; positions are relative to the first gene's start codon

Regulated operons:
Operon ileS
  Element: CGAGAAGAGTACGCG... at -277 (score 14.4)
  ileS (Dgeo_1101): Isoleucyl-tRNA synthetase (EC 6.1.1.5)

Biological process: Amino acid metabolism
Effector: Ile-tRNA
Regulator family: RF00230
Regulog: T-box(Ile) - Deinococcus-Thermus
